Molybdopterin biosynthesis in Serratia proteamaculans (strain 568)

Class: Cofactor biosynthesis

Member: Cyclic pyranopterin monophosphate synthase, gene moaC (Spro_1322), UniProt A8GBD6, EC 4.6.1.17
  (8S)-3',8-cyclo-7,8-dihydroguanosine 5'-triphosphate = cyclic pyranopterin phosphate + diphosphate [RHEA:49580]
  Evidence for the pathway: by sequence model
